fabp6, fatty acid binding protein 6, ileal (gastrotropin) (Danio rerio)
============================================================

Lipid-related gene in the LIPID MAPS Proteome Database (LMP011795). Gene ID 415166. UniProt Q6IMW5.

Synonyms: zgc:92421
GO function: bile acid binding (IDA); transporter activity (IEA)
Domains: Calycin; Calycin-like; Cytosolic fatty-acid binding